RAB2A: pathway-derived functional interactions
Reactome functional interaction network. Organism: Homo sapiens.

- RAB2A is functionally linked, without direction, to [same complex, shared input] CHM, CHML, RABGGTA, RABGGTB.
- RAB2A is functionally linked, without direction, to [same complex] BLZF1, GORASP2.
- RAB2A is functionally linked, without direction, to [same reaction] GOLGA2, GORASP1, PLK1, RAB1A.